1,4-dihydroxy-2-naphthoate biosynthesis in Yersinia enterocolitica serotype O:8 / biotype 1B (strain NCTC 13174 / 8081)

Class: Quinol/quinone metabolism

Sub-pathway: 1,4-dihydroxy-2-naphthoate from chorismate
Step 2 of 7: 2-succinyl-5-enolpyruvyl-6-hydroxy-3-cyclohexene-1-carboxylate synthase, gene menD (YE1375), UniProt A1JKT8, EC 2.2.1.9
  isochorismate + 2-oxoglutarate + H(+) = 5-enolpyruvoyl-6-hydroxy-2-succinyl-cyclohex-3-ene-1-carboxylate + CO2 [RHEA:25593]
  Cofactors: Mg(2+), Mn(2+), thiamine diphosphate
  Evidence for the pathway: by sequence model
Step 3 of 7: 2-succinyl-6-hydroxy-2,4-cyclohexadiene-1-carboxylate synthase, gene menH (YE1376), UniProt A1JKU0, EC 4.2.99.20
  5-enolpyruvoyl-6-hydroxy-2-succinyl-cyclohex-3-ene-1-carboxylate = (1R,6R)-6-hydroxy-2-succinyl-cyclohexa-2,4-diene-1-carboxylate + pyruvate [RHEA:25597]
  Evidence for the pathway: by sequence model
Step 4 of 7: o-succinylbenzoate synthase, gene menC (YE1378), UniProt A1JKU9, EC 4.2.1.113
  (1R,6R)-6-hydroxy-2-succinyl-cyclohexa-2,4-diene-1-carboxylate = 2-succinylbenzoate + H2O [RHEA:10196]
  Cofactors: a divalent metal cation
  Evidence for the pathway: by sequence model
